guanosine deoxyribonucleotides de novo biosynthesis I

2 reactions in ModelSEED biochemistry, ordered through shared intermediates.

1. ATP:dGDP phosphotransferase (rxn01353): ATP + dGDP <=> ADP + dGTP. EC 2.7.4.6; dG'0 -0.3 +/- 1.5 kcal/mol (dGPredictor)
2. GDPREDUCT-RXN.c (rxn19771): H2O + dGDP + Ox-Thioredoxin <=> GDP + Red-Thioredoxin. EC 1.17.4.1

Classes: Guanosine Deoxyribonucleotide De Novo Biosynthesis; Purine Deoxyribonucleotide De Novo Biosynthesis; Purine Nucleotide De Novo Biosynthesis; 2'-Deoxyribonucleotide Biosynthesis; Purine Nucleotide Biosynthesis; Nucleoside and Nucleotide Biosynthesis

Contained in: guanosine deoxyribonucleotides de novo biosynthesis II; superpathway of guanosine nucleotides de novo biosynthesis I; superpathway of guanosine nucleotides de novo biosynthesis II; superpathway of purine nucleotides de novo biosynthesis I; superpathway of purine nucleotides de novo biosynthesis II; superpathway of histidine, purine, and pyrimidine biosynthesis